Insights into the potential pathogenesis and therapeutic implications of ferroptosis in brain microvascular endothelial cells during stroke
Insights into the potential pathogenesis and therapeutic implications of ferroptosis in brain microvascular endothelial cells during stroke. Wenxiu Qin, et al. Front Immunol. 2026 Feb 26;17(NA). PMC12979111, F6

Relationship between SP1/TNFSF9/SLC3A2 signaling pathway and ferroptosis in BMECs

Candidate Homo sapiens genes, from OCR of the figure and alias matching: SP1, GPX4, SLC3A2, TNFSF9, SLC7A11
